glypican 1
KEGG ortholog K08107
Symbol: GPC1

Pathways
  Proteoglycans in cancer (map05205)
  Fluid shear stress and atherosclerosis (map05418)

Functional classification
  KEGG Orthology (KO) > Brite Hierarchies > Protein families: signaling and cellular processes > Proteoglycans
  KEGG Orthology (KO) > Brite Hierarchies > Protein families: signaling and cellular processes > Glycosylphosphatidylinositol (GPI)-anchored proteins
  Proteoglycans > Cell surface proteoglycans > Glypican family (GPI-anchored HSPG)
  Glycosylphosphatidylinositol (GPI)-anchored proteins > Others

Genes in model organisms
  Homo sapiens (human): GPC1
  Mus musculus (house mouse): Gpc1
  Rattus norvegicus (rat): Gpc1
  Danio rerio (zebrafish): gpc1b, gpc1a

References
  Szpirer C et al. Mapping of the rat glypican genes. Cytogenet Cell Genet 93:83-6 (2001) doi:10.1159/000056954
